Unsaturated fatty acid biosynthetic process enabled by elovl2 Drer
Organism: Danio rerio
Type: Gene Ontology causal activity model

Activities:
1. activity of elovl2 [mutant phenotype: PMID 39608569]
   is causally upstream of or within unsaturated fatty acid biosynthetic process [mutant phenotype: PMID 39608569]

2. activity of elovl2 [mutant phenotype: PMID 39608569]
   is causally upstream of or within regulation of neural retina development [mutant phenotype: PMID 39608569]

Gene products: elovl2